Ortholog: uncharacterized protein
KEGG ortholog K09763

Functional classification:
  KEGG Orthology (KO) > Not Included in Pathway or Brite > Poorly characterized > Function unknown

Genes in model organisms:
  Bacillus subtilis subsp. subtilis 168: ypuF
  Synechocystis sp. PCC 6803: slr1636

Cross-references:
  COG: COG1547
